Mthfs (MGI:MGI:1340032)
GO-CAM causal activity model. Organism: Mus musculus.

Other statements:
- Mthfs (located in mitochondrion) [PMID 18614015]